Automatic matches of the figure's words to Homo sapiens gene names (unchecked): NR4A1, CISH, BRD2, CGA, FSHB, SERPINA3, ACTG1, ACTG2, FHL5, ACOT7, ACTBL2, POTEKP, POTEM

Caption: KEGG annotation analysis of metabolic pathway for the phenylpropanoid biosynthesis and involvement of different genes in A. racemosus under MeJA treatment.
Paper: De novo sequencing, assembly, and characterization of Asparagus racemosus transcriptome and analysis of expression profile of genes involved in the flavonoid biosynthesis pathway. Chanchal Malik, et al. Front Genet. 2023;14(2):1236517. PMC10513371, F5
Pathway figure: KEGG annotation analysis of metabolic pathway for the phenylpropanoid biosynthesis and involvement of different genes in A
